A lipid-related gene of Mus musculus (LIPID MAPS Proteome Database).

GO component: extracellular vesicular exosome (IEA)
Domains: Proteinase inhibitor I47, latexin

The entry described above is Rarres1, retinoic acid receptor responder (tazarotene induced) 1 (Mus musculus).